NO–sGC–cGMP pathway in heart failure and vericiguat: mechanism  & effects
The Role of Vericiguat in Heart Failure Therapy: From Clinical Trials to Clinical Practice. Lucia Tricarico, et al. Rev Cardiovasc Med. 2025 Aug;26(8). PMC12415756, F1

NO–sGC–cGMP pathway in heart failure and vericiguat: mechanism & effects. The arrows indicates the effects of the NO-cGC-cGMP pathway on the heart, blood vessels and kidney, i.e., up arrow the increase, down arrow the decrease. cGMP, cyclic guanosine monophosphate; GTP, guanosine triphosphate; GMP, guanosine monophosphate; NO, nitric oxide; NOS, nitric oxide synthase; PDE, phosphodiesterase; pGC, particulate guanylyl cyclase; sGC, soluble guanylyl cyclase

Possible Homo sapiens genes, matched automatically to the figure's text: NOS1, NOS2, NOS3, MTG1, SGCB, GUCY1A2, GUCY1A1, GUCY1B1, GUCY1B2, NT5C2, ALDH7A1, PDE2A, PDE9A, PDE10A, PDE11A, PDE1A, PDE1B, PDE1C, PDE3A, PDE3B, PDE4A, PDE4B, PDE4C, PDE4D, PDE6A, PDE6B, PDE6C, PDE7A, PDE7B, PDE8A, PDE8B
